(2-aminoethyl)phosphonic acid (Homo sapiens): relations recorded in Recon X
The pairs below are inferred automatically from reactions and complexes. Any citations are for those, not for the pair itself.

(2-aminoethyl)phosphonic acid is used to produce CMP-2-aminoethylphosphonate.
(2-aminoethyl)phosphonic acid reacts with CTP(4-).